EC 1.1.1.316: L-galactose 1-dehydrogenase

Other names: L-galactose dehydrogenase; L-GalDH
Class: Oxidoreductases (EC 1.-.-.-) > Acting on the CH-OH group of donors (EC 1.1.-.-) > With NAD(+) or NADP(+) as acceptor (EC 1.1.1.-)
Reaction catalysed:
- L-galactose + NAD(+) = L-galactono-1,4-lactone + NADH + H(+)
Rhea reactions: L-galactose + NAD(+) = L-galactono-1,4-lactone + NADH + H(+) (RHEA:31559)
Comments:
- The enzyme catalyzes a step in the ascorbate biosynthesis in higher plants (Smirnoff-Wheeler pathway).
- The activity with NADP(+) is less than 10% of the activity with NAD(+).

Swiss-Prot proteins (1 in 1 organisms):
- Arabidopsis thaliana (Mouse-ear cress): LGALDH (O81884)
